Pathway figure: Apoptosis inducers in chronic lymphocytic leukemia
Paper: Apoptosis inducers in chronic lymphocytic leukemia. Christian Billard. Oncotarget. 2014 Jan;5(2):309-325. PMC3964209, F3
Possible Homo sapiens genes, matched automatically to the figure's text: CASP6, CASP7, AKT3, HDAC7, CASP4, CASP5, SIRT6, CASP1, CASP2, CASP9, SIRT5, SIRT4, SIRT3, CASP3, BCL2, CASP14, CDK18, CASP8, CDK14, CDK15, AKT1, CDK12, SIRT1, HDAC2, HDAC8, AKT2, CDK2, CDK3, CDK4, SIRT2, HDAC5, CDK5, CDK6, CDK7, CDK8, BAK1, BAX, CDKL2, CASP10, BCL2L1, BCL2L11, CASP12, HDAC10, HDAC3, CDK11A, HDAC9, HDAC4, CDKL5, SIRT7, CDK10, CDK13, CDK1, HDAC6, CDKL4, HDAC11, CDK17, IL21, NFKB1, CDK9, CDK19, CDKL1, CDK20, BBC3, CDK11B, HDAC1, PMAIP1, TP53, MCL1, CDKL3, CDK16, DIABLO

Caption: Apoptosis inducers can either inhibit antiapoptotic proteins or stimulate proapoptotic proteins. Their main targets are Bcl-2 family members. In the former mechanism, several types of compounds downregulate the expression of prosurvival Bcl-2 proteins whereas BH3 mimetics inhibit their activity (via sequestration of Bax and Bak, the executioner molecules in the mitochondrial membrane permeabilization). In the latter mechanism, apoptosis inducers upregulate the expression of BH3-only proteins (the endogenous antagonistic ligands for prosurvival Bcl-2 proteins, some of which are able to activate Bax and Bak directly). Inhibition of antiapoptotic factors and stimulation of proapoptotic proteins can also be achieved indirectly by some compounds including multi-targets apoptosis inducers, which are capable of interfering with various signaling pathways (e.g., NF-kB, PI3K/AKT, p53). Inhibition of other antiapoptotic proteins such as IAP (antagonizinz caspase activity) is not sufficient to trigger apoptosis but does amplify the effects of certain apoptosis inducers. Blue circles: proapoptotic factors; red circles: antiapoptotic molecules; green boxes: apoptotic inducers. NF-kB, nuclear factor-kappaB; PI3K, phosphoinositol-3 kinase; SiRNA, small interfering RNA; CDK, cyclin-dependent kinase; HDAC, histone deacetylase; IL-21, interleukin-21; IAP, inhibitor of apoptosis protein; Cyt c, cytochrome c; Smac, second mitochondria-derived activator of caspases.
